Organism: Escherichia coli K-12 MG1655
General function: transport

Gene Ontology:
Function: integral component of plasma membrane; transmembrane transport; transport

Protein: Inner membrane transport protein YajR (yajR, b0427, UniProt P77726)